Disease: Neurodevelopmental disorder with microcephaly, cataracts, and renal abnormalities
KEGG disease H02986
Category: Congenital malformation

Neurodevelopmental disorder with microcephaly, cataracts, and renal abnormalities (NEDMCR) is a rare hereditary disorder caused by mutations in GEMIN4, a component of the SMN complex. The SMN complex is responsible for the assembly and maturation of the Sm-class of small nuclear ribonucleoproteins, the key components of the spliceosomes.

Genes:
GEMIN4 (gem nuclear organelle associated protein 4)

Networks:
Spliceosome (nt06547)

Classification:
Human diseases in ICD-11 classification > 20 Developmental anomalies > LD90  Conditions with disorders of intellectual development as a relevant clinical feature
Pathway-based classification of diseases > Replication, repair and transcription > nt06547  Spliceosome

Cross-references:
ICD-11: LD90.Y
OMIM: 617913

References:
Patel N et al. Novel phenotypes and loci identified through clinical genomics approaches to pediatric cataract. Hum Genet 136:205-225 (2017) doi:10.1007/s00439-016-1747-6
Aldhalaan H et al. A Novel GEMIN4 Variant in a Consanguineous Family Leads to Neurodevelopmental Impairment with Severe Microcephaly, Spastic Quadriplegia, Epilepsy, and  Cataracts. Genes (Basel) 13:genes13010092 (2021) doi:10.3390/genes13010092
